EC 4.2.2.20: chondroitin-sulfate-ABC endolyase (BRENDA) (part 2 of 2)
Reaction: Endolytic cleavage of (1->4)-beta-galactosaminic bonds between N-acetylgalactosamine and either D-glucuronic acid or L-iduronic acid to produce a mixture of Delta4-unsaturated oligosaccharides of different sizes that are ultimately degraded to Delta4-unsaturated tetra- and disaccharides

Names used:
- Ch'ase; Proteus vulgaris [Jefferson 2011]
- Ch'ase ABC; Proteus vulgaris [Tester 2008]
- chABC; Proteus vulgaris [Massey 2008, Lin 2008, Hrabetova 2009]
- chondroitinase ABC; Proteus vulgaris [Zhang 2009, Xia 2008, Massey 2008, Tester 2008, Garcia-Alias 2008, Nielsen 2008, Laparra 2008, Mazzoni 2008, Hattori 2008, Lin 2008, Cafferty 2008, Hrabetova 2009]
- chondroitinase ABC I; Proteus vulgaris [Nazari-Robati 2013]
- chondroitinase AC; Pedobacter heparinus [Zhang 2009]
- ChS ABC lyase I; Proteus vulgaris [Hamai 1997]
- EC 4.2.2.4 (formerly); Proteus vulgaris [Hamai 1997]

References:
[Hamai 1997] Hamai, A.; Hashimoto, N.; Mochizuki, H.; Kato, F.; Makiguchi, Y.; Horie, K.; Suzuki, S. Two distinct chondroitin sulfate ABC lyases. An endoeliminase yielding tetrasaccharides and an exoeliminase preferentially acting on oligosaccharides (1997), J. Biol. Chem., 272, 9123-9130.
[Zhang 2009] Zhang, Z.; Park, Y.; Kemp, M.M.; Zhao, W.; Im, A.R.; Shaya, D.; Cygler, M.; Kim, Y.S.; Linhardt, R.J. Liquid chromatography-mass spectrometry to study chondroitin lyase action pattern (2009), Anal. Biochem., 385, 57-64.
[Xia 2008] Xia, Y.; Zhao, T.; Li, J.; Li, L.; Hu, R.; Hu, S.; Feng, H.; Lin, J. Antisense vimentin cDNA combined with chondroitinase ABC reduces glial scar and cystic cavity formation following spinal cord injury in rats (2008), Biochem. Biophys. Res. Commun., 377, 562-566.
[Massey 2008] Massey, J.M.; Amps, J.; Viapiano, M.S.; Matthews, R.T.; Wagoner, M.R.; Whitaker, C.M.; Alilain, W.; Yonkof, A.L.; Khalyfa, A.; Cooper, N.G.; Silver, J.; Onifer, S.M. Increased chondroitin sulfate proteoglycan expression in denervated brainstem targets following spinal cord injury creates a barrier to axonal regeneration overcome by chondroitinase ABC and neurotrophin-3 (2008), Exp. Neurol., 209, 426-445.
[Tester 2008] Tester, N.J.; Howland, D.R. Chondroitinase ABC improves basic and skilled locomotion in spinal cord injured cats (2008), Exp. Neurol., 209, 483-496.
[Garcia-Alias 2008] Garcia-Alias, G.; Lin, R.; Akrimi, S.F.; Story, D.; Bradbury, E.J.; Fawcett, J.W. Therapeutic time window for the application of chondroitinase ABC after spinal cord injury (2008), Exp. Neurol., 210, 331-338.
[Nielsen 2008] Nielsen, T.C.; Meikle, P.J.; Hopwood, J.J.; Fuller, M. Minimum substrate requirements of endoglycosidase activities toward dermatan sulfate by electrospray ionization-tandem mass spectrometry (2008), Glycobiology, 18, 1119-1128.
[Laparra 2008] Laparra, J.M.; Tako, E.; Glahn, R.P.; Miller, D.D. Isolated glycosaminoglycans from cooked haddock enhance nonheme iron uptake by Caco-2 Cells (2008), J. Agric. Food Chem., 56, 10346-10351.
[Mazzoni 2008] Mazzoni, A.; Pashley, D.H.; Ruggeri, A.J.; Vita, F.; Falconi, M.; Di Lenarda, R.; Breschi, L. Adhesion to chondroitinase ABC treated dentin (2008), J. Biomed. Mater. Res. B Appl. Biomater., 86B, 228-236.
[Hattori 2008] Hattori, T.; Matsuyama, Y.; Sakai, Y.; Ishiguro, N.; Hirata, H.; Nakamura, R. Chondrotinase ABC enhances axonal regeneration across nerve gaps (2008), J. Clin. Neurosci., 15, 185-191.
[Lin 2008] Lin, R.; Kwok, J.C.; Crespo, D.; Fawcett, J.W. Chondroitinase ABC has a long-lasting effect on chondroitin sulphate glycosaminoglycan content in the injured rat brain (2008), J. Neurochem., 104, 400-408.
[Cafferty 2008] Cafferty, W.B.; Bradbury, E.J.; Lidierth, M.; Jones, M.; Duffy, P.J.; Pezet, S.; McMahon, S.B. Chondroitinase ABC-mediated plasticity of spinal sensory function (2008), J. Neurosci., 28, 11998-12009.
[Hrabetova 2009] Hrabetova, S.; Masri, D.; Tao, L.; Xiao, F.; Nicholson, C. Calcium diffusion enhanced after cleavage of negatively charged components of brain extracellular matrix by chondroitinase ABC (2009), J. Physiol., 587, 4029-4049.
[Jefferson 2011] Jefferson, S.C.; Tester, N.J.; Howland, D.R. Chondroitinase ABC promotes recovery of adaptive limb movements and enhances axonal growth caudal to a spinal hemisection (2011), J. Neurosci., 31, 5710-5720.
[Nazari-Robati 2013] Nazari-Robati, M.; Khajeh, K.; Aminian, M.; Mollania, N.; Golestani, A. Enhancement of thermal stability of chondroitinase ABC I by site-directed mutagenesis: an insight from Ramachandran plot (2013), Biochim. Biophys. Acta, 1834, 479-486.